Reaction: H2O + Carbenicillin methyl ester <-> Substituted beta-amino acid (SABIO-RK)

Escherichia coli: beta-lactamase (EC 3.5.2.6), ampC (P00811). Source: Catalytic mechanism of active-site serine beta-lactamases: role of the conserved hydroxy group of the Lys-Thr(Ser)-Gly triad (PMID 8042993).
  - Carbenicillin methyl ester + H2O => Substituted beta-amino acid
  - H2O + Carbenicillin methyl ester => Substituted beta-amino acid
  - Carbenicillin methyl ester + H2O => Substituted beta-amino acid; rate law Michaelis-Menten; recombinant; kcat 0.006 ± 0.001 s^-1, Km(Carbenicillin methyl ester) 3e-07 M, kcat/Km(Carbenicillin methyl ester) 2.3e+04 ± 1000 M^-1 s^-1